Organism: Pseudomonas aeruginosa PAO1
Location: Cytoplasmic Membrane
General function: amino acid transmembrane transport

Reactions:
L-cysteine[cytosol] => L-cysteine[periplasm]

Gene Ontology:
Process: amino acid transmembrane transport

Protein: probable aromatic amino acid transporter (PA3766)